AMY1C (Homo sapiens): relations recorded in Recon X
Pathway Commons derived these pairs by rule from the database's reactions. Any PMIDs belong to those reactions, and may not test the pair.

AMY1C catalyses a step that follows the step catalysed by AMY1A [PMID 385176, 890964, 8528071]; AMY1B [PMID 385176, 890964, 8528071]; AMY2A [PMID 385176, 890964, 8528071]; AMY2B [PMID 385176, 890964, 8528071]; FASN [PMID 385176, 890964, 3109378, 8528071]; LCT [PMID 385176, 890964, 5774109, 8528071]; LYZL1 [PMID 385176, 890964, 8528071]; MGAM [PMID 385176, 890964, 1560017, 3143729, 8528071]; SI [PMID 385176, 890964, 1560017, 3143729, 8528071]; SLC2A1 [PMID 385176, 890964, 1701966, 2182619, 2656669, 3103217 and 26 more]; SLC2A10 [PMID 385176, 890964, 1701966, 2182619, 2656669, 3103217 and 26 more]; SLC2A11 [PMID 385176, 890964, 1701966, 2182619, 2656669, 3103217 and 26 more]; SLC2A12 [PMID 385176, 890964, 1701966, 2182619, 2656669, 3103217 and 26 more]; SLC2A14 [PMID 385176, 890964, 1701966, 2182619, 2656669, 3103217 and 26 more]; SLC2A2 [PMID 385176, 890964, 1701966, 2182619, 2656669, 3103217 and 26 more]; SLC2A3 [PMID 385176, 890964, 1701966, 2182619, 2656669, 3103217 and 26 more]; SLC2A4 [PMID 385176, 890964, 1701966, 2182619, 2656669, 3103217 and 26 more]; SLC2A6 [PMID 385176, 890964, 1701966, 2182619, 2656669, 3103217 and 26 more]; SLC2A7 [PMID 385176, 890964, 1701966, 2182619, 2656669, 3103217 and 26 more]; SLC2A8 [PMID 385176, 890964, 1701966, 2182619, 2656669, 3103217 and 26 more]; SLC2A9 [PMID 385176, 890964, 1701966, 2182619, 2656669, 3103217 and 26 more]; SLC3A1 [PMID 385176, 890964, 8528071]; SLC3A2 [PMID 385176, 890964, 8528071]; SLC5A1 [PMID 385176, 890964, 2490366, 8063771, 8528071, 11024018 and 2 more]; SLC5A10 [PMID 385176, 890964, 1372904, 1415574, 7537337, 7789985 and 6 more].
AMY1C catalyses a step that follows the step catalysed by SLC5A12 [PMID 385176, 890964, 1372904, 1415574, 7537337, 7789985 and 6 more]; SLC5A2 [PMID 385176, 890964, 1372904, 1415574, 7537337, 7789985 and 6 more]; SLC5A3 [PMID 385176, 890964, 1372904, 1415574, 7537337, 7789985 and 6 more]; SLC5A9 [PMID 385176, 890964, 1372904, 1415574, 7537337, 7789985 and 6 more]; SLC7A9 [PMID 385176, 890964, 8528071]; TREH [PMID 385176, 890964, 8528071, 9427547, 12065209].
AMY1C catalyses a step that precedes the step catalysed by AMY1A [PMID 385176, 890964, 8528071]; AMY1B [PMID 385176, 890964, 8528071]; AMY2A [PMID 385176, 890964, 8528071]; AMY2B [PMID 385176, 890964, 8528071]; FASN [PMID 385176, 890964, 3109378, 8528071]; LYZL1 [PMID 385176, 890964, 8528071]; MGAM [PMID 385176, 890964, 2452973, 3143729, 3897250, 8368500 and 4 more]; SI [PMID 807575, 1256470, 2452973, 3897250, 5849827, 8368500 and 11 more]; SLC2A1 [PMID 385176, 890964, 1701966, 2182619, 2656669, 3103217 and 26 more]; SLC2A10 [PMID 385176, 890964, 1701966, 2182619, 2656669, 3103217 and 26 more]; SLC2A11 [PMID 385176, 890964, 1701966, 2182619, 2656669, 3103217 and 26 more]; SLC2A12 [PMID 385176, 890964, 1701966, 2182619, 2656669, 3103217 and 26 more]; SLC2A14 [PMID 385176, 890964, 1701966, 2182619, 2656669, 3103217 and 26 more]; SLC2A2 [PMID 385176, 890964, 1701966, 2182619, 2656669, 3103217 and 26 more]; SLC2A3 [PMID 385176, 890964, 1701966, 2182619, 2656669, 3103217 and 26 more]; SLC2A4 [PMID 385176, 890964, 1701966, 2182619, 2656669, 3103217 and 26 more]; SLC2A6 [PMID 385176, 890964, 1701966, 2182619, 2656669, 3103217 and 26 more]; SLC2A7 [PMID 385176, 890964, 1701966, 2182619, 2656669, 3103217 and 26 more]; SLC2A8 [PMID 385176, 890964, 1701966, 2182619, 2656669, 3103217 and 26 more]; SLC2A9 [PMID 385176, 890964, 1701966, 2182619, 2656669, 3103217 and 26 more]; SLC5A1 [PMID 385176, 890964, 2490366, 8063771, 8528071, 11024018 and 4 more]; SLC5A10 [PMID 385176, 890964, 1372904, 1415574, 7537337, 7789985 and 6 more]; SLC5A12 [PMID 385176, 890964, 1372904, 1415574, 7537337, 7789985 and 6 more]; SLC5A2 [PMID 385176, 890964, 1372904, 1415574, 7537337, 7789985 and 6 more]; SLC5A3 [PMID 385176, 890964, 1372904, 1415574, 7537337, 7789985 and 6 more].
AMY1C catalyses a step that precedes the step catalysed by SLC5A9 [PMID 385176, 890964, 1372904, 1415574, 7537337, 7789985 and 6 more].
AMY1C controls consumption of D-glucopyranose [PMID 385176, 890964, 8528071]; Maltohexaose [PMID 385176, 890964, 8528071]; Maltononaose [PMID 890964, 8528071]; Maltotetraose [PMID 385176, 890964, 8528071]; alpha-maltotriose [PMID 385176, 890964, 8528071]; maltoheptaose [PMID 385176, 890964, 8528071]; maltopentaose [PMID 385176, 890964, 8528071].
AMY1C controls production of D-glucopyranose [PMID 385176, 890964, 8528071]; Maltohexaose [PMID 385176, 890964, 8528071]; Maltononaose [PMID 890964, 8528071]; Maltotetraose [PMID 385176, 890964, 8528071]; alpha-maltotriose [PMID 385176, 890964, 2452973, 8368500, 8528071, 10769135 and 1 more]; maltoheptaose [PMID 385176, 890964, 8528071]; maltopentaose [PMID 385176, 890964, 8528071].